Reaction: Photosystem II excited chlorophyll A, Qy band (long wavelength) [side 1] + PSII reaction center P680 [side 2] = PSII reaction center P680, excited [side 2] + Chlorophyll a [side 1]
Not balanced or not checked. Transport between compartments.

The same reaction in each source database:
- BiGG: Chlorophyll a [cytosol] + PSII reaction center P680, excited [um] = Photosystem II excited chlorophyll A, Qy band (long wavelength) [cytosol] + PSII reaction center P680 [um]

Names: Photosystem II charge separation

Source identifiers: BiGG PSIICSum
MetaNetX MNXR162378
